CRLF2: pathway-derived functional interactions
Reactome functional interaction network. Organism: Homo sapiens.

- CRLF2 is functionally linked, without direction, to [same complex, shared input] STAT3, TSLP.
- CRLF2 is functionally linked, without direction, to [same complex] IL7R.